Equation: a beta-D-glucosyl-(1<->1')-N-acylsphing-4-enine + H2O = an N-acylsphing-4-enine + D-glucose
Left side:
- a beta-D-glucosyl-(1<->1')-N-acylsphing-4-enine [β-D-glucosyl-N-acylsphingosine]: CHEBI:22801; formula C25H46NO8R, charge 0; SMILES *C(=O)N[C@@H](CO[C@@H]1O[C@H](CO)[C@@H](O)[C@H](O)[C@H]1O)[C@H](O)/C=C/CCCCCCCCCCCCC
- H2O [water]: CHEBI:15377; formula H2O, charge 0; SMILES O
Right side:
- an N-acylsphing-4-enine [N-acylsphingosine]: CHEBI:52639; formula C19H36NO3R, charge 0; SMILES [1*]C(=O)N[C@@H](CO)[C@H](O)/C=C/CCCCCCCCCCCCC
- D-glucose [D-glucopyranose]: CHEBI:4167; formula C6H12O6, charge 0; SMILES OC[C@H]1OC(O)[C@H](O)[C@@H](O)[C@@H]1O
Reaction SMILES (left to right): *C(=O)N[C@@H](CO[C@@H]1O[C@H](CO)[C@@H](O)[C@H](O)[C@H]1O)[C@H](O)/C=C/CCCCCCCCCCCCC.[H]O[H]>>[1*]C(=O)N[C@@H](CO)[C@H](O)/C=C/CCCCCCCCCCCCC.OC[C@H]1OC(O)[C@H](O)[C@@H](O)[C@@H]1O
Status: approved, chemically balanced.
Specific form of: a beta-D-glucosylceramide + H2O = an N-acyl-sphingoid base + D-glucose (RHEA:81447)
General form of 1 reaction(s):
- beta-D-glucosyl-(1<->1)-N-octadecanoylsphing-4-enine + H2O = N-octadecanoylsphing-4-enine + D-glucose (RHEA:59284)

Enzymes curated in Swiss-Prot (20 proteins, 13 organisms):
- Aspergillus fumigatus (Neosartorya fumigata): egc1 (H1AE13; physiological direction left-to-right; experimental; PMID:22072709)
- Cryptococcus neoformans (strain H99 / ATCC 208821 / CBS 10515 / FGSC 9487) (Cryptococcus neoformans var. grubii serotype A): EGC1 (H1AE12; physiological direction left-to-right; experimental; PMID:22072709)
- Homo sapiens (Human): GBA1 (P04062; physiological direction left-to-right; experimental; PMID:15916907, PMID:16293621, PMID:24211208, PMID:32144204, PMID:9201993); GBA3 (Q9H227; physiological direction left-to-right; experimental; PMID:17595169, PMID:26724485); GBA2 (Q9HCG7; physiological direction left-to-right; experimental; PMID:17080196)
- Mus musculus (Mouse): Gba1 (P17439; physiological direction left-to-right; experimental; PMID:24211208); Gba2 (Q69ZF3; physiological direction left-to-right; experimental; PMID:17080196, PMID:23250757)
- Rhizopus delemar (strain RA 99-880 / ATCC MYA-4621 / FGSC 9543 / NRRL 43880) (Mucormycosis agent) (Rhizopus arrhizus var. delemar): ERC1 (I1BTD7; physiological direction left-to-right; experimental; PMID:22072709)
- Bos taurus (Bovine): GBA1 (Q2KHZ8; physiological direction left-to-right; by similarity)
- Caenorhabditis elegans: gba-3 (G5ECR8; physiological direction left-to-right; by similarity); gba-1 (O16580; physiological direction left-to-right; by similarity); gba-2 (O16581; physiological direction left-to-right); gba-4 (Q9UB00; physiological direction left-to-right)
- Cavia porcellus (Guinea pig): Gba3 (P97265; physiological direction left-to-right; by similarity)
- Drosophila melanogaster (Fruit fly): CG33090 (Q7KT91)
- Pan troglodytes (Chimpanzee): GBA1 (Q9BDT0; physiological direction left-to-right; by similarity)
- Pongo abelii (Sumatran orangutan) (Pongo pygmaeus abelii): GBA1 (Q5R8E3; physiological direction left-to-right; by similarity); GBA3 (Q5RF65; physiological direction left-to-right; by similarity)
- Rattus norvegicus (Rat): Gba2 (Q5M868; physiological direction left-to-right; by similarity)
- Sus scrofa (Pig): GBA1 (Q70KH2; physiological direction left-to-right; by similarity)

Literature: PMID:24211208, PMID:26724485, PMID:14253443, PMID:15916907, PMID:17080196, PMID:3967661

Enzyme classification: EC 3.2.1.45, glucosylceramidase
Gene Ontology function: GO:0004348 glucosylceramidase activity
Cross-references: MetaCyc GLUCOSYLCERAMIDASE-RXN; KEGG R01498
Rhea entry RHEA:13269.
